Curated chemical-gene interactions, Comparative Toxicogenomics Database
Organism: Rattus norvegicus

Interactions in context:
- palmidrol analog inhibits the reaction [[Streptozocin co-treated with the compound] results in increased expression of GSTA1 protein] (PMID 26474837)
- [Streptozocin co-treated with the compound] results in increased expression of GSTA1 protein (PMID 26474837)
- palmidrol analog inhibits the reaction [[Streptozocin co-treated with the compound] results in increased expression of LCN2 protein] (PMID 26474837)
- [Streptozocin co-treated with the compound] results in increased expression of LCN2 protein (PMID 26474837)

Effects on cell and tissue processes:
- palmidrol analog inhibits the reaction [[Streptozocin co-treated with the compound] results in increased apoptotic process], in Kidney (PMID 26474837)
- [Streptozocin co-treated with the compound] results in increased apoptotic process, in Kidney (PMID 26474837)

Compound: iomeprol (MeSH C057937)
